Regulated entity: EPHA4
Type: protein
Organism: Homo sapiens
Identifier: P54764
Protein name: Ephrin type-A receptor 4

Curated causal relations that act on it:
1. EFNA1 (Ephrin-A1) up-regulates EPHA4 by binding.
  Evidence (PMID 9576626; Homo sapiens): Ephrin-a1 binds and activates the tyrosine kinase activity of eph-a2, and has a dissociation constant of 20_30 nm. ephrin-a1 interacts with all the other epha subclass receptors as well, although with different affinity
  Evidence (PMID 9330863; Homo sapiens): Receptors of the epha group preferentially interact with glycosylphosphatidylinositol (gpi)-linked ligands (of the ephrin-a subclass, which comprises five ligands), while receptors of the ephb group preferentially interact with transmembrane ligands (of the ephrin-b subclass, which comprises three ligands) (table 1). In either case, binding of a ligand results in eph receptor autophosphorylation on tyrosine residues and activation of the kinase activity of the eph receptor
2. EFNA2 (Ephrin-A2) up-regulates EPHA4 by binding.
  Evidence (PMID 9330863; Homo sapiens): Receptors of the epha group preferentially interact with glycosylphosphatidylinositol (gpi)-linked ligands (of the ephrin-a subclass, which comprises five ligands), while receptors of the ephb group preferentially interact with transmembrane ligands (of the ephrin-b subclass, which comprises three ligands) (table 1). In either case, binding of a ligand results in eph receptor autophosphorylation on tyrosine residues and activation of the kinase activity of the eph receptor
3. EFNA3 (Ephrin-A3) up-regulates EPHA4 by binding.
  Evidence (PMID 9330863; Homo sapiens): Eph receptors are activated by their ligands, which are membrane-anchored molecules
4. EFNA5 (Ephrin-A5) up-regulates EPHA4 by binding.
  Evidence (PMID 9330863; Homo sapiens): Receptors of the epha group preferentially interact with glycosylphosphatidylinositol (gpi)-linked ligands (of the ephrin-a subclass, which comprises five ligands), while receptors of the ephb group preferentially interact with transmembrane ligands (of the ephrin-b subclass, which comprises three ligands) (table 1). In either case, binding of a ligand results in eph receptor autophosphorylation on tyrosine residues and activation of the kinase activity of the eph receptor
5. EFNB3 (Ephrin-B3) up-regulates EPHA4 by binding.
  Evidence (PMID 9330863; Homo sapiens): Receptors of the epha group preferentially interact with glycosylphosphatidylinositol (gpi)-linked ligands (of the ephrin-a subclass, which comprises five ligands), while receptors of the ephb group preferentially interact with transmembrane ligands (of the ephrin-b subclass, which comprises three ligands) (table 1). In either case, binding of a ligand results in eph receptor autophosphorylation on tyrosine residues and activation of the kinase activity of the eph receptor
6. EPHA4 (Ephrin type-A receptor 4) up-regulates the activity of EPHA4 by phosphorylation at Tyr596 (LNQGVRTyVDPFTYE), Tyr602 (TYVDPFTyEDPNQAV).
  Evidence (PMID 8622893; in vitro): Two dimensional phosphopeptide mapping and site-directed mutagenesis defined juxtamembrane residue Y602 as a major site of in vitro autophosphorylation in Sek, whilst Y596 was phosphorylated to a lower stoichiometry.
  Evidence (PMID 8622893; in vitro): Two dimensional phosphopeptide mapping and site-directed mutagenesis defined juxtamembrane residue Y602 as a major site of in vitro autophosphorylation in Sek, whilst Y596 was phosphorylated to a lower stoichiometry. Complimentary approaches of in vitro binding assays and BIAcore analysis revealed a high affinity association between the Y602 Sek autophosphorylation site and the cytoplasmic tyrosine kinase p59fyn, an interaction mediated through the SH2 domain of this intracellular signalling molecule.
7. NFIA (Nuclear factor 1 A-type) up-regulates the quantity of EPHA4 by transcriptional regulation.
  Evidence (PMID 31838646; Mus musculus): For example, within the NFI targetome, we identified 6 collagen genes, 13 genes encoding potassium channel or glutamate receptor subunits and a range of factors related to axon guidance (e.g. Slit1, Robo1, Epha4, Epha5, Epha8)
8. NFIB (Nuclear factor 1 B-type) up-regulates the quantity of EPHA4 by transcriptional regulation.
  Evidence (PMID 31838646; Mus musculus): For example, within the NFI targetome, we identified 6 collagen genes, 13 genes encoding potassium channel or glutamate receptor subunits and a range of factors related to axon guidance (e.g. Slit1, Robo1, Epha4, Epha5, Epha8)
9. NFIX (Nuclear factor 1 X-type) up-regulates the quantity of EPHA4 by transcriptional regulation.
  Evidence (PMID 31838646; Mus musculus): For example, within the NFI targetome, we identified 6 collagen genes, 13 genes encoding potassium channel or glutamate receptor subunits and a range of factors related to axon guidance (e.g. Slit1, Robo1, Epha4, Epha5, Epha8)